# Modafinil Drug Metabolism Action Pathway (PW144856)

Organism: Homo sapiens
Category: Drug Action

## Compounds and other labels in the diagram
Modafinil